RHEA:59740: L-cysteinyl-[protein] + octadecanoyl-CoA = S-octadecanoyl-L-cysteinyl-[protein] + CoA

Left side:
- L-cysteinyl-[protein]: GENERIC:10131; reactive part L-cysteine residue (CHEBI:29950)
- octadecanoyl-CoA [stearoyl-CoA(4−)]: CHEBI:57394; formula C39H66N7O17P3S, charge -4; SMILES CCCCCCCCCCCCCCCCCC(=O)SCCNC(=O)CCNC(=O)[C@H](O)C(C)(C)COP(=O)([O-])OP(=O)([O-])OC[C@H]1O[C@@H](n2cnc3c(N)ncnc32)[C@H](O)[C@@H]1OP(=O)([O-])[O-]
Right side:
- S-octadecanoyl-L-cysteinyl-[protein]: GENERIC:15434; reactive part S-octadecanoyl-L-cysteinyl residue (CHEBI:143200)
- CoA [coenzyme A(4−)]: CHEBI:57287; formula C21H32N7O16P3S, charge -4; SMILES CC(C)(COP(=O)([O-])OP(=O)([O-])OC[C@H]1O[C@@H](n2cnc3c(N)ncnc32)[C@H](O)[C@@H]1OP(=O)([O-])[O-])[C@@H](O)C(=O)NCCC(=O)NCCS
Reaction SMILES (left to right): *N[C@@H](CS)C(*)=O.CCCCCCCCCCCCCCCCCC(=O)SCCNC(=O)CCNC(=O)[C@H](O)C(C)(C)COP(=O)([O-])OP(=O)([O-])OC[C@H]1O[C@@H](N2C=NC3=C2N=CN=C3N)[C@H](O)[C@@H]1OP(=O)([O-])[O-]>>*N[C@@H](CSC(=O)CCCCCCCCCCCCCCCCC)C(*)=O.CC(C)(COP(=O)([O-])OP(=O)([O-])OC[C@H]1O[C@@H](N2C=NC3=C2N=CN=C3N)[C@H](O)[C@@H]1OP(=O)([O-])[O-])[C@@H](O)C(=O)NCCC(=O)NCCS
Status: approved, chemically balanced.
Gene Ontology function: GO:0140439 protein-cysteine S-stearoyltransferase activity
Specific form of: L-cysteinyl-[protein] + an acyl-CoA = an S-acyl-L-cysteinyl-[protein] + CoA (RHEA:63372)

Enzymes curated in Swiss-Prot (32 proteins, 7 organisms):
- Homo sapiens (Human): ZDHHC20, Palmitoyltransferase ZDHHC20 (Q5W0Z9; physiological direction left-to-right; experimental; PMID:29326245); ZDHHC17, Palmitoyltransferase ZDHHC17 (Q8IUH5; physiological direction left-to-right; by similarity); ZDHHC15, Palmitoyltransferase ZDHHC15 (Q96MV8; physiological direction left-to-right; by similarity); ZDHHC6, Palmitoyltransferase ZDHHC6 (Q9H6R6; physiological direction left-to-right; curator inference; PMID:26214738); ZDHHC7, Palmitoyltransferase ZDHHC7 (Q9NXF8; physiological direction left-to-right; by similarity); ZDHHC3, Palmitoyltransferase ZDHHC3 (Q9NYG2; physiological direction left-to-right; by similarity); ZDHHC2, Palmitoyltransferase ZDHHC2 (Q9UIJ5; physiological direction left-to-right; by similarity)
- Bos taurus (Bovine): ZDHHC20, Palmitoyltransferase ZDHHC20 (Q0VC89; physiological direction left-to-right; by similarity); ZDHHC6, Palmitoyltransferase ZDHHC6 (Q2HJ95; physiological direction left-to-right; by similarity)
- Danio rerio (Zebrafish) (Brachydanio rerio): zdhhc15a, Palmitoyltransferase ZDHHC15A (A0A0R4IDP3; physiological direction left-to-right; by similarity); zdhhc17, Palmitoyltransferase ZDHHC17 (A5WVX9; physiological direction left-to-right; by similarity); zdhhc20b, Palmitoyltransferase ZDHHC20-B (E7F587; physiological direction left-to-right; by similarity); zdhhc6, Palmitoyltransferase ZDHHC6 (E7F6D7; physiological direction left-to-right; by similarity); zdhhc20a, Palmitoyltransferase ZDHHC20-A (F1Q7H8; physiological direction left-to-right; by similarity); zdhhc15b, Palmitoyltransferase ZDHHC15B (F1QXD3; physiological direction left-to-right; by similarity); zdhhc3a, Palmitoyltransferase ZDHHC3-A (F1RE57; physiological direction left-to-right; curator inference; PMID:28167757); zdhhc2, Palmitoyltransferase ZDHHC2 (Q5BLG4; physiological direction left-to-right; by similarity); zdhhc7, Palmitoyltransferase ZDHHC7 (Q6DHI1; physiological direction left-to-right; curator inference; PMID:28167757)
- Mus musculus (Mouse): Zdhhc2, Palmitoyltransferase ZDHHC2 (P59267; physiological direction left-to-right; curator inference; PMID:28167757); Zdhhc20, Palmitoyltransferase ZDHHC20 (Q5Y5T1; physiological direction left-to-right; by similarity); Zdhhc17, Palmitoyltransferase ZDHHC17 (Q80TN5; physiological direction left-to-right; curator inference; PMID:28167757); Zdhhc15, Palmitoyltransferase ZDHHC15 (Q8BGJ0; physiological direction left-to-right; curator inference; PMID:28167757); Zdhhc3, Palmitoyltransferase ZDHHC3 (Q8R173; physiological direction left-to-right; curator inference; PMID:28167757); Zdhhc7, Palmitoyltransferase ZDHHC7 (Q91WU6; physiological direction left-to-right; curator inference; PMID:28167757); Zdhhc6, Palmitoyltransferase ZDHHC6 (Q9CPV7; physiological direction left-to-right; by similarity)
- Pongo abelii (Sumatran orangutan) (Pongo pygmaeus abelii): ZDHHC6, Palmitoyltransferase ZDHHC6 (Q5REH2; physiological direction left-to-right; by similarity)
- Rattus norvegicus (Rat): Zdhhc17, Palmitoyltransferase ZDHHC17 (E9PTT0; physiological direction left-to-right; by similarity); Zdhhc15, Palmitoyltransferase ZDHHC15 (Q2TGJ4; physiological direction left-to-right; by similarity); Zdhhc3, Palmitoyltransferase ZDHHC3 (Q2TGK3; physiological direction left-to-right; by similarity); Zdhhc7, Palmitoyltransferase ZDHHC7 (Q923G5; physiological direction left-to-right; by similarity); Zdhhc2, Palmitoyltransferase ZDHHC2 (Q9JKR5; physiological direction left-to-right; by similarity)
- Xenopus laevis (African clawed frog): zdhhc15, Palmitoyltransferase ZDHHC15 (Q5FWL7; physiological direction left-to-right; by similarity)

Literature: PMID:22247542
